Organism: Escherichia coli K-12 MG1655
General function: plasma membrane

## Gene Ontology
Function: integral component of membrane; plasma membrane

Protein: Inner membrane protein YebZ (yebZ, b1840, UniProt P76278)